Organism: Bacteroides thetaiotaomicron (strain ATCC 29148 / DSM 2079 / JCM 5827 / CCUG 10774 / NCTC 10582 / VPI-5482 / E50)

Sub-pathway: GDP-D-glycero-alpha-D-manno-heptose from D-glycero-alpha-D-manno-heptose 7-phosphate
Step 2 of 3: D-glycero-alpha-D-manno-heptose-1,7-bisphosphate 7-phosphatase, gene gmhB (BT_0477), UniProt Q8AAI7, EC 3.1.3.83
  D-glycero-alpha-D-manno-heptose 1,7-bisphosphate + H2O = D-glycero-alpha-D-manno-heptose 1-phosphate + phosphate [RHEA:28522] PMID:20050615
  Cofactors: Mg(2+)
  Location: Cytoplasm
  Evidence for the pathway: experimental (PMID:20050615)

Pathway: GDP-D-glycero-alpha-D-manno-heptose biosynthesis (nucleotide-sugar biosynthesis) in Bacteroides thetaiotaomicron (strain ATCC 29148 / DSM 2079 / JCM 5827 / CCUG 10774 / NCTC 10582 / VPI-5482 / E50).
